# dolichyl-phosphate-mannose-protein mannosyltransferase
KEGG ortholog K27244
Symbol: TMEM260
EC: 2.4.1.109

Diseases
* Structural heart defects and renal anomalies syndrome (H02690)

Functional classification
* KEGG Orthology (KO) > Brite Hierarchies > Protein families: metabolism > Glycosyltransferases
* Enzymes > 2. Transferases > 2.4  Glycosyltransferases > 2.4.1  Hexosyltransferases > 2.4.1.109  dolichyl-phosphate-mannose---protein mannosyltransferase
* Glycosyltransferases > O-Glycan biosynthesis > O-linked Man type

Genes in model organisms
* Homo sapiens (human): TMEM260
* Mus musculus (house mouse): Tmem260
* Rattus norvegicus (rat): Tmem260
* Danio rerio (zebrafish): tmem260

Cross-references
* GO: 0004169
* CAZy: GT117

References
* Larsen ISB et al. The SHDRA syndrome-associated gene TMEM260 encodes a protein-specific O-mannosyltransferase. Proc Natl Acad Sci U S A 120:e2302584120 (2023) PMID:37186866
